# HDAC4
Organism: Homo sapiens
Identifier: P56524
Protein name: Histone deacetylase 4

Regulation collected from pathway and interaction resources:
- CAMK4 (Calcium/calmodulin-dependent protein kinase type IV) inhibits HDAC4 [HPRD, HPRD-phos, Kinexus, PhosphoPoint, PhosphoSite, SIGNOR, Wang, dbPTM, iPTMnet, phosphoELM; PMID 11470791, 18669648, 19651622, 20068231, 10958686, 11062529]
- MARK2 (Serine/threonine-protein kinase MARK2) acts on HDAC4 [HPRD, PhosphoSite, iPTMnet, phosphoELM; PMID 10869435, 10958686, 24140020, 24904057, 28319066, 29472387]
- CAMK2D (Calcium/calmodulin-dependent protein kinase type II subunit delta) activates HDAC4 [HINT, PhosphoSite, SIGNOR, iPTMnet; PMID 16767219, 17179159]
- GSK3B (Glycogen synthase kinase-3 beta) inhibits HDAC4 [PhosphoSite, RLIMS-P, SIGNOR, iPTMnet; PMID 18045992, 21118993]
- PRKACA (cAMP-dependent protein kinase catalytic subunit alpha) acts on HDAC4 [PhosphoSite; PMID 23652597, 30661366]
- SP1 (Transcription factor Sp1) activates HDAC4 [BioGRID, SPIKE; PMID 18632985, 18850004]
- AURKB (Aurora kinase B) inhibits HDAC4 [SIGNOR, iPTMnet; PMID 22865920]
- BCORL1 (BCL-6 corepressor-like protein 1) activates HDAC4 [SIGNOR; PMID 17379597]
- CAMK1 (Calcium/calmodulin-dependent protein kinase type 1) acts on HDAC4 [Kinexus; PMID 10958686]
- CAMK2A+CAMK2B+CAMK2D+CAMK2G complex inhibits HDAC4 [SPIKE; PMID 16767219]
- GATA1 (Erythroid transcription factor) activates HDAC4 [SIGNOR; PMID 25726523]
- HDAC5 (Histone deacetylase 5) acts on HDAC4 [REACH, Wang; PMID 31299211]
- MAPK1 (Mitogen-activated protein kinase 1) acts on HDAC4 [HPRD, InnateDB, PhosphoPoint; PMID 11114188]
- MAPK3 (Mitogen-activated protein kinase 3) acts on HDAC4 [HPRD, PhosphoPoint; PMID 11114188]
- PPP2CA (Serine/threonine-protein phosphatase 2A catalytic subunit alpha isoform) activates HDAC4 [SIGNOR; PMID 18045992]
- PRKAA1 (5'-AMP-activated protein kinase catalytic subunit alpha-1) inhibits HDAC4 [SIGNOR; PMID 21565617]
- PRKAA1+PRKAA2+PRKAB1+PRKAB2+PRKAG1+PRKAG2+PRKAG3 complex inhibits HDAC4 [SIGNOR; PMID 21565617]
- RANBP2 (E3 SUMO-protein ligase RanBP2) activates HDAC4 [BioGRID, HPRD, Wang; PMID 12032081]
- RELA (Transcription factor p65) activates HDAC4 [SIGNOR; PMID 15988006]
- SIK1 (Serine/threonine-protein kinase SIK1) acts on HDAC4 [dbPTM, iPTMnet; PMID 10958686]
- SIK3 (Serine/threonine-protein kinase SIK3) inhibits HDAC4 [SIGNOR; PMID 21565608]
- TP53BP1 (TP53-binding protein 1) activates HDAC4 [SPIKE; PMID 16945145]
- Signalling regulators without a cited paper, each acts on HDAC4: CAMKK1 [HPRD, PhosphoSite, phosphoELM]; MAP3K7 [HPRD, PhosphoSite, iPTMnet, phosphoELM]
- Signalling regulators without a cited paper, each activates HDAC4: MYEF2, NUP153, NUP210, NUP214, NUP62, PTH, RANGAP1 [Wang]
- Signalling regulators without a cited paper, each inhibits HDAC4: PTPA [Wang]
- ESR1 (Estrogen receptor) regulates transcription of HDAC4 [HTRIdb, PAZAR, ReMap, DoRothEA confidence B; PMID 18414489]
- SP1 (Transcription factor Sp1) induces transcription of HDAC4 [ReMap, TRRUST, DoRothEA confidence A; PMID 16280357]
- SP3 (Transcription factor Sp3) induces transcription of HDAC4 [TRRUST, DoRothEA confidence D; PMID 16280357]
- hsa-miR-29b targets the mRNA of HDAC4 [miR2Disease, miRTarBase; PMID 23478036, 27022108, 27196750]
- hsa-miR-1-3p targets the mRNA of HDAC4 [miR2Disease, miRDeathDB, miRTarBase, miRecords, ncRDeathDB; PMID 18818206, 18593903]
- hsa-miR-22-3p targets the mRNA of HDAC4 [miRTarBase; PMID 20842113, 23349832]
- hsa-miR-483-5p targets the mRNA of HDAC4 [miRTarBase; PMID 23431031, 34126643]
- hsa-miR-1-5p targets the mRNA of HDAC4 [ncRDeathDB; PMID 18593903]
- hsa-miR-140 targets the mRNA of HDAC4 [miR2Disease, miRTarBase, miRecords; PMID 19734943]
- hsa-miR-302b targets the mRNA of HDAC4 [miRTarBase; PMID 23484053]
- hsa-miR-30c targets the mRNA of HDAC4 [miRTarBase; PMID 23469762]
- hsa-miR-330 targets the mRNA of HDAC4 [miRTarBase; PMID 37711168]
- hsa-miR-365 targets the mRNA of HDAC4 [miRecords; PMID 21856783]
- hsa-miR-432 targets the mRNA of HDAC4 [miRTarBase; PMID 33116874]
- hsa-miR-9 targets the mRNA of HDAC4 [miRTarBase; PMID 24714615]
- hsa-miR-9-3p targets the mRNA of HDAC4 [miRDeathDB, ncRDeathDB; PMID 20519629]
- 24756910 inhibits HDAC4 [SIGNOR; PMID 20143778]
- Small molecules without a cited paper, each acts on HDAC4: 30323, 5311, 5352062, 5394, 6918638, 6918837 [CancerDrugsDB]
- Phosphorylation at Ser210 by CAMK2D [PhosphoSite, SIGNOR; PMID 17179159]
- Phosphorylation at Ser246 by CAMK4 [KEA, dbPTM; PMID 10958686]; SIK1 [KEA, dbPTM; PMID 10958686]; CAMK1 [KEA; PMID 10958686]; MAP3K7 [HPRD, PhosphoSite, phosphoELM]; MARK2 [HPRD, PhosphoSite, phosphoELM]
- Phosphorylation at Ser265 by AURKB [SIGNOR; PMID 22865920]; PRKACA [PhosphoSite]
- Phosphorylation at Ser266 by PRKACA [PhosphoSite]
- Dephosphorylation at Ser298 by PPP2CA [SIGNOR; PMID 18045992]
- Phosphorylation at Ser298 by PPP2CA [SIGNOR; PMID 18045992]; GSK3B [PhosphoSite, RLIMS-P, SIGNOR; PMID 21118993]
- Phosphorylation at Ser302 by GSK3B [PhosphoSite, RLIMS-P, SIGNOR; PMID 21118993]
- Phosphorylation at Ser467 by CAMK4 [HPRD, KEA, PhosphoSite, SIGNOR, dbPTM, phosphoELM; PMID 11470791, 18669648, 10958686]; SIK1 [dbPTM; PMID 10958686]; CAMKK1 [HPRD, PhosphoSite, phosphoELM]
- Phosphorylation at Ser584 by PRKACA [PhosphoSite]
- Phosphorylation at Ser632 by CAMK4 [HPRD, KEA, PhosphoSite, SIGNOR, dbPTM, phosphoELM; PMID 11470791, 18669648, 19651622, 20068231, 10958686]; CAMKK1 [HPRD, PhosphoSite, phosphoELM]
- Binding partners, no direction known: ANKRA2 [ELM, HINT, HPRD, LMPID, Lit-BM-17; PMID 15964851, 16236793, 22649097, 25752541]; APP [HINT, InnateDB; PMID 21244100, 21832049]; BCL6 [HINT, HPRD, SPIKE; PMID 11929873, 16147992, 17145710]; BCOR [HPRD, SPIKE; PMID 10898795, 16713569]; BRMS1 [HPRD, SPIKE; PMID 16919237, 17145710]; CBX5 [HPRD, Wang; PMID 12242305]; ESR1 [BioGRID, HINT, Lit-BM-17; PMID 19893013, 16051668]; HDAC3 [HINT, HPRD, MPPI, Wang; PMID 10220385, 11466315, 11804585, 17956988]; HDAC4 [DIP, HINT, HPRD, IntAct; PMID 17360518, 11486037, 18614528, 24261862, 26819662, 30463802, 10898795, 11509672]; HDAC9 [HPRD, SPIKE, Wang; PMID 12590135, 15194749]; HIF1A [BioGRID, HINT, SPIKE; PMID 30867818, 15280364, 19071119]; MEGF10 [HPRD, SPIKE; PMID 12421765, 17145710]; MIF4GD [InnateDB, IntAct, Lit-BM-17; PMID 21988832]; NACC1 [BioGRID, HINT, HPRD, Lit-BM-17; PMID 28319066, 16033423]; NCOR1 [HINT, Lit-BM-17, SPIKE, Wang; PMID 10640275, 10860984, 11804585, 17956988, 23752268, 16713569]; NCOR2 [HINT, HPRD, Wang; PMID 10640275, 11804585, 12205093, 30321390]; NR2C1 [HINT, HPRD; PMID 11463856, 12943985]; PPARG [HINT, SPIKE; PMID 12943985, 21605119]; RBBP4 [HPRD, MPPI; PMID 10220385]; RFXANK [ELM, HINT, HPRD, LMPID; PMID 15964851, 16236793, 22649097]; SFN [HINT, IntAct, Lit-BM-17, SPIKE; PMID 16767219, 23752268, 15778465, 36931259]; SUMO1 [HPRD, Wang; PMID 17491593]; UBE2I [HINT, Lit-BM-17, Wang; PMID 11451954, 16166628, 17491593, 18691969, 23417673]; YWHAB [HINT, IntAct, LMPID; PMID 10958686, 23752268, 24255178, 33961781, 10869435]; YWHAE [HINT, HPRD, HuRI, InnateDB, IntAct, LMPID, Lit-BM-17, SPIKE; PMID 11114197, 11486037, 11504882, 17470459, 18045992, 23752268, 35271311, 20936779, 36931259, 10869435, 17979178, 19608861]; YWHAG [DOMINO, HINT, HPRD, IntAct, SPIKE; PMID 15324660, 11504882, 17159145, 17353931, 18045992, 22649097, 23752268, 33961781, 36931259, 25416956, 17145710]; YWHAH [HINT, IntAct; PMID 18045992, 23752268, 26496610, 33961781, 36931259]; YWHAQ [BioGRID, HINT, IntAct, Lit-BM-17; PMID 11470791, 15161933, 15964851, 18045992, 22649097, 23752268, 33961781, 17470459, 22466704, 23393134, 23444366]; YWHAZ [HINT, HPRD, IntAct, Lit-BM-17, SPIKE; PMID 11504882, 15161933, 15964851, 23752268, 33961781, 35271311, 11486037]; ZBTB16 [HINT, HPRD; PMID 11929873, 15467736]

Intercellular roles and location: intracellular, receptor